Pharmacokinetic Properties of the Novel Synthetic Cannabinoid 5F-APINAC and Its Influence on Metabolites Associated with Neurotransmission in Rabbit Plasma
Pharmacokinetic Properties of the Novel Synthetic Cannabinoid 5F-APINAC and Its Influence on Metabolites Associated with Neurotransmission in Rabbit Plasma. Ksenia M. Shestakova, et al. Pharmaceuticals (Basel). 2021 Jul;14(7):668. PMC8308683, F6a

Metabolic pathway diagram summarizing the metabolites altered in response to 5F-APINAC administration: (A) the kynurenine metabolic pathway, (B) serotonergic system/serotonin pathway, aspartic acid innervation system and (C) microbial tryptophan catabolism pathway.
